Receptor: P2rx4
Organism: Mus musculus
Protein name: P2X purinoceptor 4

Ligands in cell-cell communication lists:
- Bgn (Biglycan): listed by CellTalkDB, ConnectomeDB2025; inferred from the human pair; PMID 19605353
- Adenosine triphosphate: listed by MEBOCOST; metabolite receptor; PMID 24335194
- Cdh5 (Cadherin-5): listed by NicheNet v1; predicted
- Wnt4 (Protein Wnt-4): listed by NicheNet v1; predicted